Curated model of A. baumannii ATCC 19606 (BioModels MODEL2406250008): Pentose phosphate pathway
Organism: Acinetobacter baumannii ATCC 19606 = CIP 70.34 = JCM 6841
17 reactions and 17 genes.

- D-Ribulose 5-phosphate <=> D-Ribose 5-phosphate in the cytoplasm. D-Ribose-5-phosphate aldose-ketose-isomerase (EC 5.3.1.6), encoded by PROKKA_02717.
- D-Ribose 5-phosphate + ATP => 5-Phospho-alpha-D-ribose 1-diphosphate + AMP in the cytoplasm. ATP:D-ribose-5-phosphate diphosphotransferase (EC 2.7.6.1), encoded by PROKKA_02850 or PROKKA_00366.
- alpha-D-Ribose 1-phosphate <=> D-Ribose 5-phosphate in the cytoplasm. D-Ribose 1,5-phosphomutase (EC 5.4.2.2, 5.4.2.7), encoded by PROKKA_00114 or PROKKA_01038.
- D-Ribose 5-phosphate + D-Xylulose 5-phosphate <=> D-Glyceraldehyde 3-phosphate + Sedoheptulose 7-phosphate in the cytoplasm. sedoheptulose-7-phosphate:D-glyceraldehyde-3-phosphate glycolaldehyde transferase (EC 2.2.1.1), encoded by PROKKA_03138 or (PROKKA_00233 and PROKKA_00232).
- H2O + NADP+ + D-Glyceraldehyde 3-phosphate => NADPH + H+ + 3-Phospho-D-glycerate in the cytoplasm. D-glyceraldehyde 3-phosphate:NADP+ oxidoreductase (EC 1.2.1.9), encoded by PROKKA_00629.
- beta-D-Fructose 1,6-bisphosphate <=> D-Glyceraldehyde 3-phosphate + Glycerone phosphate in the cytoplasm. beta-D-fructose-1,6-bisphosphate D-glyceraldehyde-3-phosphate-lyase (glycerone-phosphate-forming) (EC 4.1.2.13), encoded by PROKKA_03112.
- D-Glyceraldehyde 3-phosphate + Sedoheptulose 7-phosphate <=> D-Erythrose 4-phosphate + beta-D-Fructose 6-phosphate in the cytoplasm. sedoheptulose-7-phosphate:D-glyceraldehyde-3-phosphate glyceronetransferase (EC 2.2.1.2), encoded by PROKKA_02584.
- D-Xylulose 5-phosphate + D-Erythrose 4-phosphate <=> beta-D-Fructose 6-phosphate + D-Glyceraldehyde 3-phosphate in the cytoplasm. beta-D-Fructose 6-phosphate:D-glyceraldehyde-3-phosphate glycolaldehyde transferase (EC 2.2.1.1), encoded by PROKKA_03138 or (PROKKA_00233 and PROKKA_00232).
- alpha-D-Glucose 6-phosphate <=> beta-D-Fructose 6-phosphate in the cytoplasm. alpha-D-Glucose 6-phosphate ketol-isomerase (EC 5.3.1.9), encoded by PROKKA_01040.
- D-Ribulose 5-phosphate <=> D-Xylulose 5-phosphate in the cytoplasm. D-Ribulose-5-phosphate 3-epimerase (EC 5.1.3.1), encoded by PROKKA_00494.
- D-Gluconic acid + ATP => 6-Phospho-D-gluconate + ADP in the cytoplasm. ATP:D-Gluconate 6-phosphotransferase (EC 2.7.1.12), encoded by PROKKA_00630.
- 6-Phospho-D-gluconate => 2-Dehydro-3-deoxy-6-phospho-D-gluconate + H2O in the cytoplasm. 6-Phospho-D-gluconate hydro-lyase(2-dehydro-3-deoxy-6-phospho-D-gluconate-forming) (EC 4.2.1.12), encoded by PROKKA_00633.
- 2-Dehydro-3-deoxy-6-phospho-D-gluconate => Pyruvate + D-Glyceraldehyde 3-phosphate in the cytoplasm. 2-dehydro-3-deoxy-6-phospho-D-gluconate D-glyceraldehyde-3-phosphate-lyase (pyruvate-forming) (EC 4.1.2.14, 4.1.2.55), encoded by PROKKA_00632.
- NADP+ + D-Gluconic acid <=> NADPH + H+ + 2-Keto-D-gluconic acid in the cytoplasm. D-Gluconate:NADP+ 2-oxidoreductase (EC 1.1.1.215), encoded by PROKKA_02376.
- alpha-D-Glucose 6-phosphate <=> beta-D-Glucose 6-phosphate in the cytoplasm. alpha-D-Glucose 6-phosphate ketol-isomerase (EC 5.1.3.15, 5.3.1.9), encoded by PROKKA_01040.
- 2-Deoxy-D-ribose 1-phosphate <=> 2-Deoxy-D-ribose 5-phosphate in the cytoplasm. 2-deoxy-D-ribose 1-phosphate 1,5-phosphomutase (EC 5.4.2.7), no gene assigned.
- 2-Deoxy-D-ribose 5-phosphate => D-Glyceraldehyde 3-phosphate + Acetaldehyde in the cytoplasm. 2-deoxy-D-ribose-5-phosphate acetaldehyde-lyase (D-glyceraldehyde-3-phosphate-forming) (EC 4.1.2.4), no gene assigned.

Genes: PROKKA_02850, PROKKA_00366, PROKKA_02717, PROKKA_00114, PROKKA_01038, PROKKA_00629, PROKKA_03112, PROKKA_00494, PROKKA_03138, PROKKA_00233, PROKKA_00232, PROKKA_00630, PROKKA_02376, PROKKA_02584, PROKKA_00633, PROKKA_01040, PROKKA_00632